Type: protein
Organism: Homo sapiens

Targets:
1. [this protein] down-regulates Food intake (phenotype) (indirect). PMID 25343030
2. [this protein] up-regulates the quantity of malonyl-CoA (small molecule) by chemical modification. PMID 20952656
3. [this protein] down-regulates the quantity of acetyl-CoA (small molecule) by chemical modification. PMID 20952656

Regulator: ACACA
Identifier: Q13085
Protein name: Acetyl-CoA carboxylase 1